Pathway figure: Communication among ECM (extracellular matrix),
Paper: Targeting Fibrotic Signaling: A Review of Current Literature and Identification of Future Therapeutic Targets to Improve Wound Healing. Peter Theodore Hetzler, et al. Ann Plast Surg. ;83(6):e92-e95. PMC6851445, Figure 3

Caption: “Supermature” focal adhesions, SMA (α-smooth muscle actin), MRTF/SRF (myocardin-related transcription factor/serums response factor) pathway, and the nucleus. Double arrows refer to communication in both directions. Single arrows refer to communication in one direction. “Upstream” and “downstream” refer to the relative locations of each component in the cascade.
